Organism: Shewanella sp MR-7
Source: RegPrecise 3
Regulator type: RNA regulatory element
Size: 3 genes in 1 operons
Method: comparative genomics reconstruction; positions are relative to the first gene's start codon

Regulated operons:
- thrA-thrB-thrC. Element: GTTTTGTAGTAATTA... at -162 (score 43.2). Genes: thrA (Shewmr7_1209): Aspartokinase (EC 2.7.2.4) / Homoserine dehydrogenase (EC 1.1.1.3); thrB (Shewmr7_1210): Homoserine kinase (EC 2.7.1.39); thrC (Shewmr7_1211): Threonine synthase (EC 4.2.3.1).

Regulon: Thr_leader regulon
Biological process: Threonine biosynthesis
Regulator family: RF00506
Regulog: Thr_leader - Shewanellaceae
